Organism: Homo sapiens

Steps, following the curated links (steps without a link are placed after those that make their inputs):

Step 1. Caspase-8 binds MALT
After CLEC7A (dectin-1) triggering, MALT1 and caspase-8 associate to form BCL10-MALT1-Caspase-8 complex. MALT1 has a crucial dual role in the expression of IL1B by CLEC7A. It is involved in the transcription of IL1B by activating NF-kB and the other role in processing of pro-IL1B by mediating the formation and activation of a MALT1-caspase8-ASC (adaptor protein apoptosis-associated speck-like protein containing a CARD) complex (Gringhuis et al. 2012). The paracaspase domain of MALT1, in a protease-independent manner, induces caspase-8 activation through direct association (Kawadler et al. 2008).
Inputs: active caspase-8 + MALT1
Outputs: MALT1:active caspase-8
Location: cytosol
Where:
  active caspase-8 = complex of 2 Caspase-8 dimer
  Caspase-8 dimer = complex of CASP8(385-479), CASP8(217-374)
  MALT1:active caspase-8 = complex of active caspase-8, MALT1
PMID: 22267217, 18691973
Next: step 2

Step 2. ASC binds Caspase-8 complex
ASC (adaptor protein apoptosis-associated speck-like protein containing a CARD) is a pro-apoptotic protein containing a pyrin domain (PD) and a caspase-recruitment domain (CARD). ASC with its PD domain physically interacts with caspase-8. Formation of the MALT1–caspase-8 complex is a prerequisite for the association of caspase-8 with ASC. ASC is necessary for the recruitment of pro-IL1B into the proximity of activated caspase-8 (Gringhuis et al. 2012).
Inputs: PYCARD + MALT1:active caspase-8
Outputs: MALT1 oligomers:active caspase-8:ASC
Location: cytosol
Where:
  MALT1 oligomers:active caspase-8:ASC = complex of PYCARD, MALT1:active caspase-8
PMID: 22267217, 12646168
Next: step 3

Step 3. Caspase-8 cleaves IL1B precursor
Interleukin-1beta (IL1B) is secreted as inactive precursor, and the processing of pro-IL1B depends on cleavage by proteases. Active caspase-8 inflammasome is capable of cleaving the 31-kDa inactive IL1B precursor form into the bioactive 17-kDa IL1B.
Inputs: pro-IL1B
Outputs: IL1B(1-116) + IL1B(117-269)
Location: cytosol
Enzyme or catalyst: MALT1 oligomers:active caspase-8:ASC, cysteine-type endopeptidase activity (active unit: active caspase-8) (EC 3.4.22.-)
PMID: 1574116, 22267217

Step 4. IL1B gene is transcribed
NK-kB transcription factor binds to the DNA and promotes the transcription of proinflammatory cytokine interleukin 1-beta (IL1B).
Inputs: IL1B gene [nucleoplasm]
Outputs: IL1B mRNA [cytosol]
Positive regulators: NF-kB complex [nucleoplasm]
Where:
  NF-kB complex = complex of RELA, NFkB1 p50
PMID: 22267217

Genes (6): CASP8, IL1B, MALT1, NFKB1, PYCARD, RELA

These steps make up the pathway: CLEC7A/inflammasome pathway
Reactome R-HSA-5660668

Parent pathway: CLEC7A (Dectin-1) signaling

Antifungal immunity through the induction of T-helper 17 cells (TH17) responses requires the production of mature, active interleukin-1beta (IL1B). CLEC7A (dectin-1) through the SYK route induces activation of NF-kB and transcription of the gene encoding pro-IL1B via the CARD9-BCL10-MALT1 complex as well as the formation and activation of a MALT1-caspase-8-ASC complex that mediated the processing of pro-IL1B. The inactive precursor pro-IL1B has to be processed into mature bioactive form of IL1B and is usually mediated by inflammatory cysteine protease caspase-1. Gringhuis et al. showed that CLEC7A mediated processing of IL1B occurs through two distinct mechanisms: CLEC7A triggering induced a primary noncanonical caspase-8 inflammasome for pro-IL1B processing that was independent of caspase-1 activity, whereas some fungi triggered a second additional mechanism that required activation of the NLRP3/caspase 1 inflammasome. Unlike the canonical caspase-1 inflammasome, CLEC7A mediated noncanonical caspase-8-dependent inflammasome is independent of pathogen internalization. CLEC7A/inflammasome pathway enables the host immune system to mount a protective TH17 response against fungi and bacterial infection (Gringhuis et al. 2012, Cheng et al. 2011).
PMID: 22267217, 21531876